glycerol-3-phosphate O-acyltransferase (EC 2.3.1.15): catalytic mechanism

Glycerol-3-phosphate (1)-acyltransferase (G3PAT) catalyses the attachment of an acyl group from either acyl-carrier proteins (acyl-ACPs) or acyl-CoAs onto the C1 hydroxyl group of glycerol-3-phosphate to give 1-acylglycerol-3-phosphate. Different G3PAT enzymes have different substrate specificities, with some preferring to add the unsaturated fatty acid oleate and others using both oleate and the saturated fatty acid palmitate. The different substrate specificities within this family has been implicated in the sensitivity of plants to chilling temperatures.
Reference protein: Glycerol-3-phosphate acyltransferase ATS12, chloroplastic, ATS1 (P10349) of Cucurbita moschata (Winter crookneck squash) (Cucurbita pepo var. moschata)
Reaction: sn-glycerol 3-phosphate(2-) (CHEBI:57597) + acyl-CoA(4-) (CHEBI:58342) => 1-acyl-sn-glycerol 3-phosphate(2-) (CHEBI:57970) + coenzyme A(4-) (CHEBI:57287)

Mechanism proposal 1 (rating 3 of 3): Glycerol-3-phosphate (1)-acyltransferase is thought to employ a His-Asp dyad resembling that of serine proteases. His 139 acts to deprotonate the C1 hydroxyl group of glycerol-3-phosphate, allowing nucleophilic attack by this group on the carbonyl of acyl-ACP or acyl-CoA. Asp 144 serves to modify the pKa of His 139, allowing it to act as a catalytic base.
Step 1. His139 deprotonates the hydroxyl group of C1 of glycerol-3-phosphate
Step 2. The C1 hydroxyl of glycerol-3-phosphate acts as a nucleophile to attack the carbonyl acyl-CoA.
Step 3. In an inferred step CoA is protonated and His139 is deprotonated to regenerate the native state of the enzyme.
Chemical components: bimolecular nucleophilic addition, inferred reaction step, overall product formed, native state of enzyme regenerated, unimolecular elimination by the conjugate base, cofactor used, overall reactant used, proton transfer
References: A conserved histidine is essential for glycerolipid acyltransferase catalysis. (PMID:9515909); Analysis of the Structure, Substrate Specificity, and Mechanism of Squash Glycerol-3-Phosphate (1)-Acyltransferase (PMID:11377195)

Catalytic residues:
- His167 (His139 in PDB 1k30 chain A, CATH 3.40.1130.10): proton acceptor, proton donor
- Asp172 (Asp144 in PDB 1k30 chain A, CATH 3.40.1130.10): electrostatic stabiliser
